Increased, muscular waves in foot leads to Increased, foot detachment
Key event relationship 642, AOP-Wiki
Upstream event: Increased, muscular waves in foot
Downstream event: Increased, foot detachment

Part of:
- 5-hydroxytryptamine transporter (5-HTT; SERT) inhibition leading to population decline (AOP 97)